Proposed model of the mechanism that links mitochondrial dysfunction and insulin resistance in non‐alcoholic steatohepatitis
NEFA‐induced ROS impaired insulin signalling through the JNK and p38MAPK pathways in non‐alcoholic steatohepatitis. Wenwen Gao, et al. J Cell Mol Med. 2018 Jul;22(7):3408-3422. PMC6010831, F9

Proposed model of the mechanism that links mitochondrial dysfunction and insulin resistance in non‐alcoholic steatohepatitis. Patients or cows with NASH exhibited high blood concentrations of NEFAs, mitochondrial dysfunction and insulin resistance. Excessive NEFAs existed lipotoxicity and decreased the expression of mitochondrial function regulator PGC‐1α and Mfn‐2, OXPHOS complexes expression, ATP production and membrane potential, increased ROS content, thereby inducing mitochondrial dysfunction. Excessive ROS overactivated the hepatic JNK and p38MAPK pathway and then impaired insulin signalling pathway in patients or cows with NASH. FATP5, fatty Acid Transport Protein 5; FA‐CoA, fatty acyl‐CoA; InsR, insulin receptor

Possible Homo sapiens genes, matched automatically to the figure's text: INSR, IRS2, TG, MFN2, NRF1, TFAM
